Transcription factor: TFDP2 (transcription factor Dp-2)
Species: Homo sapiens
Database: CollecTRI
Content: signed transcription factor to target gene interactions collected from curated and text-mined resources

Activated targets (7):
- HMOX1 (heme oxygenase 1): ExTRI, NTNU curated; PMID 18957281
- HRK (harakiri, BCL2 interacting protein): ExTRI (sign from the factor's usual mode); PMID 11196700
- hsa-miR-122-5p: ExTRI (sign from the factor's usual mode); PMID 24038073
- MYC (MYC proto-oncogene, bHLH transcription factor): ExTRI, NTNU curated; PMID 24038073
- PCNA (proliferating cell nuclear antigen): GEREDB; PMID 12417031
- RFC3 (replication factor C subunit 3): GEREDB; PMID 12417031
- TFDP2 (transcription factor Dp-2): ExTRI (sign from the factor's usual mode); PMID 24607859
